Organism: Homo sapiens
Category: Metabolic

Summary
Metabolites of Citalopram are predicted with biotransformer.

Proteins
Cytochrome P450 3A4 (CYP3A4, P08684)

Compounds and other labels in the diagram
Citalopram; Liver

References
PMID 35536252

Pathway: Citalopram Predicted Metabolism Pathway (PW176364)